Glycan: (Gal)8 (GlcNAc)7 (LFuc)1 (Man)3 (Asn)1
KEGG glycan G11502

## Properties
Mass: 3352.1 (Asn)
Composition: (Gal)8 (GlcNAc)7 (LFuc)1 (Man)3 (Asn)1

## Cross-references
GlyTouCan: G75025UW
JCGGDB: JCGG-STR015595

## References
Bublitz R et al. Structural study on the carbohydrate moiety of calf intestinal alkaline phosphatase. J Mass Spectrom 36:960-72 (2001) PMID:11523097
